Ortholog: N(2)-fixation sustaining protein CowN
KEGG ortholog K21694
Symbol: cowN
